A compound

[Properties]
  Formula: C9H11Cl3NO3PS
  Exact mass: 348.9263
  Mol weight: 350.58

[Classification]
  Pesticides > Pesticides > Insecticides > Organophosphorus insecticides

This compound is Chlorpyrifos.
KEGG compound C14322
Also called: Chlorpyriphos

[Comment]
  Same as: D07688

[Cross-references]
  CAS: 2921-88-2
  PubChem: 17395322
  ChEBI: 34631
  NIKKAJI: J3.041D
